Disease: White-Kernohan syndrome
KEGG disease H02560
Category: Congenital malformation

White-Kernohan syndrome is a neurodevelopmental syndrome characterized by intellectual disability and hypotonia with dysmorphic facial features. It has been reported that mutations in DDB1 cause this disease. DDB1 is part of the CUL4-DDB1 ubiquitin E3 ligase complex, which is essential for DNA repair, chromatin remodeling, DNA replication, and signal transduction.

Genes:
  DDB1 (damage specific DNA binding protein 1)

Pathways:
  Nucleotide excision repair (hsa03420)

Networks:
  Nucleotide excision repair (nt06502)

Parent group:
  Disorders of nucleotide excision repair

Classification:
  Human diseases in ICD-11 classification > 20 Developmental anomalies > LD90  Conditions with disorders of intellectual development as a relevant clinical feature
  Pathway-based classification of diseases > Replication and repair > nt06502  Nucleotide excision repair

Cross-references:
  ICD-11: LD90.Y
  OMIM: 619426

References:
  White SM et al. A DNA repair disorder caused by de novo monoallelic DDB1 variants is associated with a neurodevelopmental syndrome. Am J Hum Genet 108:749-756 (2021) doi:10.1016/j.ajhg.2021.03.007
